Cortisone
Tetraodon, Comparative Toxicogenomics Database, MeSH D003348

Interactions in context:
- Cortisone binds to and results in increased activity of NR1I2 protein (PMID 21291553)
